Pathway: LPS lipid A biosynthesis
Organism: Helicobacter pylori (strain J99 / ATCC 700824) (Campylobacter pylori J99)

Class: Bacterial outer membrane biogenesis

Member: Bifunctional protein GlmU, gene glmU (jhp_0624), UniProt Q9ZLF6, EC 2.7.7.23, 2.3.1.157
  alpha-D-glucosamine 1-phosphate + acetyl-CoA = N-acetyl-alpha-D-glucosamine 1-phosphate + CoA + H(+) [RHEA:13725]
  N-acetyl-alpha-D-glucosamine 1-phosphate + UTP + H(+) = UDP-N-acetyl-alpha-D-glucosamine + diphosphate [RHEA:13509]
  Cofactors: Mg(2+)
  Location: Cytoplasm
  Evidence for the pathway: by sequence model
Member: Lipid-A-disaccharide synthase, gene lpxB (jhp_0801), UniProt Q9ZKY2, EC 2.4.1.182
  a lipid X + a UDP-2-N,3-O-bis[(3R)-3-hydroxyacyl]-alpha-D-glucosamine = a lipid A disaccharide + UDP + H(+) [RHEA:67828]
Member: UDP-3-O-acylglucosamine N-acyltransferase, gene lpxD (jhp_0182), UniProt Q9ZMN6, EC 2.3.1.191
  a UDP-3-O-[(3R)-3-hydroxyacyl]-alpha-D-glucosamine + a (3R)-hydroxyacyl-[ACP] = a UDP-2-N,3-O-bis[(3R)-3-hydroxyacyl]-alpha-D-glucosamine + holo-[ACP] + H(+) [RHEA:53836]
  Function: Catalyzes the N-acylation of UDP-3-O-acylglucosamine using 3-hydroxyacyl-ACP as the acyl donor. Is involved in the biosynthesis of lipid A, a phosphorylated glycolipid that anchors the lipopolysaccharide to the outer membrane of the cell.
  Evidence for the pathway: by sequence model
Member: Lipid A 1-phosphatase, gene lpxE (jhp_0019), UniProt Q9ZN40, EC 3.1.-.-
  Location: Cell inner membrane; Multi-pass membrane protein
  Function: Removes the 1-phosphate group from tetra- and probably hexaacylated lipid A species (PubMed:16740959). Absence of the 1-phosphate group renders the bacteria partially resistant to host-derived cationic antimicrobial peptides (CAMP), allowing it to camouflage itself from the host innate immune response, and plays a role in the long-term colonization of the host's stomach (PubMed:22216004).
  Evidence for the pathway: experimental (PMID:22216004)
Member: Lipid A 4'-phosphatase, gene lpxF (jhp_1487), UniProt Q9ZJ31, EC 3.1.-.-
  Location: Cell inner membrane; Single-pass membrane protein
  Function: Removes the 4'-phosphate group from tetra- and hexaacylated lipid A species, has no 1-phosphatase or Kdo hydrolase activity. Absence of the 4'-phosphate group renders the bacteria resistant to host-derived cationic antimicrobial peptides (CAMP), allowing it to camouflage itself from the host innate immune response, and plays a critical role in the long-term colonization of the host's stomach.
  Evidence for the pathway: experimental (PMID:22216004)
